Reaction: (R)-lactate (MNXM1371362) + 2 H(+) (MNXM1) + glutathione (MNXM490899) = Lactoylglutathione (MNXM168198) + H2O (WATER)
Mass and charge balanced.

The same reaction in each source database:
- SABIO-RK: H2O + Lactoylglutathione = Reduced glutathione + D-Lactate

Names: hydroxyacylglutathione hydrolase
EC numbers: 3.1.2.6 (hydroxyacylglutathione hydrolase)
Source identifiers: SABIO-RK 10510
MetaNetX MNXR129785
